Curated chemical-gene interactions, Comparative Toxicogenomics Database
Organism: Rattus norvegicus

The compound results in increased expression of mRNA:
- Cyp1a2, Mt1a (PMID 33638779)

The compound results in decreased expression of protein:
- Cat (PMID 33638779)

The compound results in increased expression of protein:
- Gpt (PMID 33638779)

Effects on cell and tissue processes:
- the compound results in increased cellular response to DNA damage stimulus, in Hepatocytes (PMID 33638779)
- the compound affects glutathione metabolic process, in Plasma (PMID 33638779)
- [the compound affects glutathione metabolic process] which results in decreased abundance of Glutathione, in Plasma (PMID 33638779)
- the compound affects lipid catabolic process, in Plasma (PMID 33638779)
- [the compound affects lipid catabolic process] which results in increased abundance of Malondialdehyde, in Plasma (PMID 33638779)
- the compound results in increased micronucleus organization, in Bone Marrow Cells (PMID 33638779)
- the compound affects urate metabolic process, in Serum (PMID 33638779)
- [the compound affects urate metabolic process] which results in increased abundance of Uric Acid, in Serum (PMID 33638779)

Compound: imiprothrin (MeSH C000632228)
